AcrR regulon
Photorhabdus luminescens subsp. laumondii TTO1, RegPrecise 3

Biological process: Multidrug resistance
Effector: Rhodamine 6G; Ethidium bromide; Proflavin
Regulator family: TetR
Regulator locus tag: plu3850
Regulog: AcrR - Enterobacteriales
Regulator type: Transcription factor
Regulation mode: repressor
Size: 3 genes in 2 operons
Method: comparative genomics reconstruction; positions are relative to the first gene's start codon

Regulated operons:
Operon acrA-acrB
  Site: TACATACATTCACGTATGTTTGTA at -101 (score 7.6)
  acrA (plu3851): acriflavine resistance protein A
  acrB (plu3852): acriflavin resistance protein B
Operon acrR
  Site: TACAAACATACGTGAATGTATGTA at -52 (score 6.9)
  acrR (plu3850): acrAB operon repressor
